Pathway figure: Consequences of mitochondrial cholesterol accumulation
Paper: MITOCHONDRIAL CHOLESTEROL AND CANCER. Carmen Garcia-Ruiz, et al. Semin Cancer Biol. ;73:76-85. PMC7882000, F3

Caption: Once cholesterol accumulates in mitochondria of cancer cells it triggers a wide range of effects starting with the disruption of mitochondrial membrane fluidity. This outcome, in turn, impacts specific membrane carriers (e.g. 2OGC) and impairs the transport of GSH into mitochondrial matrix, resulting in increased ROS generation. ROS can signal the activation of HIF-1α pathway by inactivating PHDs, which results in the HIF-1α stabilization. Iin addition, decreased 2-oxoglutarate levels in cytosol may also contribute to PHD inhibition and HIF-1α stabilization. Besides these effects, mitochondrial cholesterol-mediated ROS generation can also regulate the assembly of respiratory supercomplexes resulting in impaired oxidative phosphorylation that often marks the metabolic changes of cancer cells. Through the changes in mitochondrial membrane fluidity, cholesterol accumulation in mitochondria has been shown to impair MOMP and mitochondrial apoptosis and contributes to chemotherapy resistance.
